Organism: Homo sapiens
Category: Protein Pathway / Gene Regulatory; Kinase Signaling; Cellular Response

Description:
BTG Family Member-2 (BTG2) is endowed with antiproliferative activity. The expression of BTG2 in cycling cells induces accumulation of hypophosphorylated, growth-inhibitory forms of Retinoblastoma protein(Rb) and lead to G1 arrest through impairment of DNA synthesis. Rb is a nuclear phosphoprotein whose phosphorylation state oscillates regularly during the cell cycle. Hypophosphorylated Rb associates with members of the E2F family of transcription factors, impairing their activity and leading to a cell cycle block in G1. Conversely, the phosphorylation of Rb inactivates its growth suppression activity by freeing E2F molecules, thus enabling them to transactivate genes required for the progression of the cell into S phase and the remainder of the cell cycle. Cyclin-dependent kinases (CDKs) are the molecules responsible for Rb phosphorylation and its consequent inactivation.

Proteins:
Protein BTG1 (BTG1, P62324); Cellular tumor antigen p53 (TP53, P04637); Beta-nerve growth factor (NGF, P01138); Protein BTG2 (BTG2, P78543); Fibroblast growth factor 1 (FGF1, P05230); Retinoblastoma-associated protein (RB1, P06400); Homeobox protein Hox-B9 (HOXB9, P17482); G1/S-specific cyclin-D1 (CCND1, P24385); Chromatin assembly factor 1 subunit A (CHAF1A, Q13111); Protein arginine N-methyltransferase 1 (PRMT1, Q99873)

Reactions:
1. CCND1 => G1/S-specific cyclin-D1 (CCND1); in Nucleus

Regulation:
Beta-nerve growth factor (NGF) activates (+) Protein BTG2 (BTG2)
Fibroblast growth factor 1 (FGF1) activates (+) Protein BTG2 (BTG2)
Protein BTG2 (BTG2) activates (+) BTG1 - CAF1 (CHAF1A, BTG1)
Protein BTG2 (BTG2) activates (+) BTG1 - PRMT1 (PRMT1, BTG1)
Cellular tumor antigen p53 (TP53) activates (+) Protein BTG2 (BTG2)
Protein BTG2 (BTG2) activates (+) Homeobox protein Hox-B9 (HOXB9)
G1/S-specific cyclin-D1 (CCND1) activates (+) RB1 - Phosphate
Protein BTG2 (BTG2) inhibits (-) CCND1

References:
PMID 11267995, PMID 10669755, PMID 9766435, PMID 15056715, PMID 3523756, PMID 2590193, PMID 2474753, PMID 8944033, PMID 11814693, PMID 6327169, PMID 2374737, PMID 14976160, PMID 1373383, PMID 9712883, PMID 11136725, PMID 16879614, PMID 18657504, PMID 18773938, PMID 11250073

Pathway: BTG Family Proteins and Cell Cycle Regulation (SMP0063773, PW064765)